RHEA:54736: protein N-terminal methyltransferase

Enzyme classification: EC 2.1.1.244, protein N-terminal methyltransferase
Equation: N-terminal L-prolyl-L-prolyl-L-lysyl-[protein] + 2 S-adenosyl-L-methionine = N-terminal N,N-dimethyl-L-prolyl-L-prolyl-L-lysyl-[protein] + 2 S-adenosyl-L-homocysteine + 2 H(+)
Left side:
- N-terminal L-prolyl-L-prolyl-L-lysyl-[protein]: GENERIC:13787; reactive part N-terminal L-prolyl-L-prolyl-L-lysine residue (CHEBI:138059)
- 2 x S-adenosyl-L-methionine [S-adenosyl-L-methionine zwitterion]: CHEBI:59789; formula C15H23N6O5S, charge 1; SMILES C[S+](CC[C@H]([NH3+])C(=O)[O-])C[C@H]1O[C@@H](n2cnc3c(N)ncnc32)[C@H](O)[C@@H]1O
Right side:
- N-terminal N,N-dimethyl-L-prolyl-L-prolyl-L-lysyl-[protein]: GENERIC:13974; reactive part N-terminal N,N-dimethyl-L-prolyl-L-prolyl-L-lysyl residue (CHEBI:138318)
- 2 x S-adenosyl-L-homocysteine [S-adenosyl-L-homocysteine zwitterion]: CHEBI:57856; formula C14H20N6O5S, charge 0; SMILES Nc1ncnc2c1ncn2[C@@H]1O[C@H](CSCC[C@H]([NH3+])C(=O)[O-])[C@@H](O)[C@H]1O
- 2 x H(+) [hydron]: CHEBI:15378; formula H, charge 1; SMILES [H+]
Reaction SMILES (left to right): *C(=O)[C@H](CCCC[NH3+])NC(=O)[C@@H]1CCCN1C(=O)[C@@H]1CCC[NH2+]1.C[S+](CC[C@H]([NH3+])C(=O)[O-])C[C@H]1O[C@@H](N2C=NC3=C2N=CN=C3N)[C@H](O)[C@@H]1O.C[S+](CC[C@H]([NH3+])C(=O)[O-])C[C@H]1O[C@@H](N2C=NC3=C2N=CN=C3N)[C@H](O)[C@@H]1O>>*C(=O)[C@H](CCCC[NH3+])NC(=O)[C@@H]1CCCN1C(=O)[C@@H]1CCC[N+]1(C)C.NC1=NC=NC2=C1N=CN2[C@@H]1O[C@H](CSCC[C@H]([NH3+])C(=O)[O-])[C@@H](O)[C@H]1O.NC1=NC=NC2=C1N=CN2[C@@H]1O[C@H](CSCC[C@H]([NH3+])C(=O)[O-])[C@@H](O)[C@H]1O.[H+].[H+]
Status: approved, chemically balanced.
Cross-references: MetaCyc RXN-13226
Comment: Multi-step reaction: RHEA:54100 and RHEA:54732

Enzymes curated in Swiss-Prot (18 proteins, 17 organisms):
- Homo sapiens (Human): NTMT1, N-terminal Xaa-Pro-Lys N-methyltransferase 1 (Q9BV86; experimental; PMID:20668449, PMID:26543159)
- Mus musculus (Mouse): Ntmt1, N-terminal Xaa-Pro-Lys N-methyltransferase 1 (Q8R2U4; experimental; PMID:20668449)
- Ailuropoda melanoleuca (Giant panda): NTMT1, N-terminal Xaa-Pro-Lys N-methyltransferase 1 (D2H163; by similarity)
- Arabidopsis thaliana (Mouse-ear cress): At5g44450, Alpha N-terminal protein methyltransferase 1 (Q5PP70)
- Bos taurus (Bovine): NTMT1, N-terminal Xaa-Pro-Lys N-methyltransferase 1 (Q2T9N3; by similarity)
- Caenorhabditis briggsae: homt-1, Alpha N-terminal protein methyltransferase 1 (A8WVR2)
- Caenorhabditis elegans: homt-1, Alpha N-terminal protein methyltransferase 1 (Q9N4D9; by similarity)
- Danio rerio (Zebrafish) (Brachydanio rerio): ntmt1, N-terminal Xaa-Pro-Lys N-methyltransferase 1 (Q6NWX7; by similarity)
- Dictyostelium discoideum (Social amoeba): DDB_G0269658, Alpha N-terminal protein methyltransferase 1 (Q55DH6)
- Drosophila melanogaster (Fruit fly): Ntmt, Alpha N-terminal protein methyltransferase 1 (Q6NN40)
- Oryza sativa subsp. indica (Rice): OsI_13745, Alpha N-terminal protein methyltransferase 1 (A2XMJ1)
- Oryza sativa subsp. japonica (Rice): Os03g0780900, Alpha N-terminal protein methyltransferase 1 (Q10CT5)
- Rattus norvegicus (Rat): Ntmt1, N-terminal Xaa-Pro-Lys N-methyltransferase 1 (Q5BJX0; by similarity)
- Saccharomyces cerevisiae (strain ATCC 204508 / S288c) (Baker's yeast): TAE1, Alpha N-terminal protein methyltransferase 1 (P38340)
- Schizosaccharomyces pombe (strain 972 / ATCC 24843) (Fission yeast): tae1, Alpha N-terminal protein methyltransferase 1 (O13748)
- Xenopus laevis (African clawed frog): ntmt1-a, N-terminal Xaa-Pro-Lys N-methyltransferase 1-A (Q4KL94; by similarity); ntmt1-b, N-terminal Xaa-Pro-Lys N-methyltransferase 1-B (Q4KLE6; by similarity)
- Xenopus tropicalis (Western clawed frog) (Silurana tropicalis): ntmt1, N-terminal Xaa-Pro-Lys N-methyltransferase 1 (B1H2P7; by similarity)

Literature: PMID:20668449, PMID:26543159
